MNXR130364: polynucleotide 5'-phosphatase

Reaction: adenosine + H(+) + triphosphate = ATP + H2O
Mass and charge balanced.
Compounds:
- adenosine (MNXM1105760; chebi:16335), C10H13N5O4, charge 0, SMILES NC1=NC=NC2=C1N=CN2[C@@H]1O[C@H](CO)[C@@H](O)[C@H]1O
- H(+) (MNXM1; mnx:PROTON), H, charge 1, SMILES [H+]
- triphosphate (MNXM332; chebi:18036), O10P3, charge -5, SMILES O=P([O-])([O-])OP(=O)([O-])OP(=O)([O-])[O-]
- ATP (MNXM3; chebi:30616), C10H12N5O13P3, charge -4, SMILES NC1=NC=NC2=C1N=CN2[C@@H]1O[C@H](COP(=O)([O-])OP(=O)([O-])OP(=O)([O-])[O-])[C@@H](O)[C@H]1O
- H2O (WATER; mnx:WATER), H2O, charge 0, SMILES [H]O[H]
EC numbers: 3.1.3.33 (polynucleotide 5'-phosphatase); 3.1.3.5 (5'-nucleotidase)

The same reaction in each source database:
- SABIO-RK 11266: ATP + H2O = Adenosine + Triphosphate
